LPS lipid A biosynthesis in Synechococcus sp. (strain CC9902)

Class: Bacterial outer membrane biogenesis

Member: Bifunctional protein GlmU, gene glmU (Syncc9902_1328), UniProt Q3AVF3, EC 2.7.7.23, 2.3.1.157
  alpha-D-glucosamine 1-phosphate + acetyl-CoA = N-acetyl-alpha-D-glucosamine 1-phosphate + CoA + H(+) [RHEA:13725]
  N-acetyl-alpha-D-glucosamine 1-phosphate + UTP + H(+) = UDP-N-acetyl-alpha-D-glucosamine + diphosphate [RHEA:13509]
  Cofactors: Mg(2+)
  Location: Cytoplasm
  Function: Catalyzes the last two sequential reactions in the de novo biosynthetic pathway for UDP-N-acetylglucosamine (UDP-GlcNAc). The C-terminal domain catalyzes the transfer of acetyl group from acetyl coenzyme A to glucosamine-1-phosphate (GlcN-1-P) to produce N-acetylglucosamine-1-phosphate (GlcNAc-1-P), which is converted into UDP-GlcNAc by the transfer of uridine 5-monophosphate (from uridine 5-triphosphate), a reaction catalyzed by the N-terminal domain.
  Evidence for the pathway: by sequence model
Member: UDP-3-O-acylglucosamine N-acyltransferase, gene lpxD (Syncc9902_0787), UniProt Q3AYS2, EC 2.3.1.191
  a UDP-3-O-[(3R)-3-hydroxyacyl]-alpha-D-glucosamine + a (3R)-hydroxyacyl-[ACP] = a UDP-2-N,3-O-bis[(3R)-3-hydroxyacyl]-alpha-D-glucosamine + holo-[ACP] + H(+) [RHEA:53836]
  Evidence for the pathway: by sequence model
